Curated chemical-gene interactions, Comparative Toxicogenomics Database
Organism: organism not stated

The compound results in decreased activity of protein:
- PARP1 (PMID 12006805)
- PARP2 (PMID 21417348)

The compound affects the localization of protein:
- ERCC6 (PMID 25440059)

Interactions in context:
- the compound inhibits the reaction [NAD results in increased activity of PARP1 protein] (PMID 25440059)
- the compound binds to and results in decreased activity of TNKS2 protein (PMID 24900770)

Effects on cell and tissue processes:
- the compound results in increased negative regulation of NAD+ ADP-ribosyltransferase activity (PMID 15370362, 16026269, 28322340)
- [the compound results in increased negative regulation of NAD+ ADP-ribosyltransferase activity] which results in decreased chemical synthesis of Poly Adenosine Diphosphate Ribose (PMID 15370362)

Compound: N-(oxo-5,6-dihydrophenanthridin-2-yl)-N,N-dimethylacetamide hydrochloride (MeSH C434926)
